MNXR122548: reaction in the MetaNetX namespace

Reaction: S-ethyl-L-cysteine (MNXM11532) + H(+) (MNXM1) + acetate (MNXM26) = O-acetyl-L-serine (MNXM418) + ethanethiol (MNXM52686)
Mass and charge balanced.

The same reaction in each source database:
- MetaCyc RXN-8919: O-acetyl-L-serine + ethanethiol => S-ethyl-L-cysteine + acetate + H+
- ModelSEED rxn43196: O-Acetyl-L-serine + ethanethiol = Acetate + H+ + 3-(Ethylthio)alanine
